Pathway figure: Mitochondrial functions of PINK1 and parkin
Paper: Mitochondrial dysfunction in Parkinson's disease: molecular mechanisms and pathophysiological consequences. Nicole Exner, et al. EMBO J. 2012 Jul 18;31(14):3038-3062. PMC3400019, F3

Caption: Mitochondrial functions of PINK1 and parkin. (A) A linear pathway with PINK1 acting upstream of parkin is implicated in mediating degradation of damaged mitochondria via mitophagy. (B) PINK1 and parkin also affect mitochondrial functions via parallel pathways, possibly by acting on mitochondria independently from each other.
